CotY/CotZ family spore coat protein
KEGG ortholog K06343
Symbol: cotY_Z

Genes in model organisms
  Bacillus subtilis subsp. subtilis 168: cotZ, cotY
